Pathway figure: EGFR (a) and NFKB (b) pathway-focused RT-PCR gene expression analysis of representative TNBC PDX RNA samples collected before and after Pan-HER treatment
Paper: Simultaneous targeting of HER family pro-survival signaling with Pan-HER antibody mixture is highly effective in TNBC: a preclinical trial with PDXs . Tejaswini P. Reddy, et al. Breast Cancer Res. 2020;22:48. PMC7227035, F6
Text mining of the figure suggests these Homo sapiens genes: EGF, STAT3, MTOR, ELK1, SRF, JUN, RELB

Caption: EGFR (a) and NF-κB (b) pathway-focused RT-PCR gene expression analysis of representative TNBC PDX RNA samples collected before and after Pan-HER treatment. RNA samples corresponding to representative PDX tumor model BCM-2147 (subgroup 2) were extracted from three independent mice (PDX)/group treated with either vehicle control or Pan-HER for 3 cycles at the end of the experiment (day 21 after the initial injection). Triplicate RT-PCR plates were run and relative fold changes of Pan-HER- vs. vehicle control-treated samples for each gene were analyzed by Ingenuity Pathway Analysis (IPA; Qiagen). Genes shown in green represent those significantly downregulated, while those in red upregulated. A twofold change cut-off in gene expression threshold was considered as significantly changed (P < 0.001). Further details, as well as a similar analysis performed in three additional PDX models are shown as
